Pathway figure: Simplified view of the mTOR pathway
Paper: mTOR Signaling. Mathieu Laplante, et al. Cold Spring Harb Perspect Biol. 2012 Feb;4(2):a011593. PMC3281571, F1
Candidate Homo sapiens genes, from OCR of the figure and alias matching: IRS1, TSC2, TSC1, RHEB, MTOR, MLST8, EIF4E

Caption: A simplified view of the mTOR pathway. (Adapted from .)
